glyoxylate dehydrogenase (acylating)
EC 1.2.1.17
Class: Oxidoreductases > Acting on the aldehyde or oxo group of donors > With NAD+ or NADP+ as acceptor
Systematic name: glyoxylate:NADP+ oxidoreductase (CoA-oxalylating)

[Reaction]
glyoxylate + CoA + NADP+ = oxalyl-CoA + NADPH + H+

[Reactions in KEGG]
Glyoxylate + CoA + NADP+ <=> Oxalyl-CoA + NADPH + H+ (R00468)

[Substrates]
glyoxylate; CoA; NADP+

[Products]
oxalyl-CoA; NADPH; H+

[Pathways]
Glyoxylate and dicarboxylate metabolism (map00630)
Metabolic pathways (map01100)

[History]
EC 1.2.1.17 created 1965

[References]
QUAYLE JR and TAYLOR GA. Carbon assimilation by Pseudomonas oxalaticus (OXI). 5. Purification and properties of glyoxylic dehydrogenase. Biochem J 78:611-5 (1961) PMID:13738657
